Organism: Homo sapiens
Location: Membrane; Multi-pass membrane protein
General function: Involved in calcium ion transport
Specific function: Thought to stabilize the calcium channel in an inactivated (closed) state
Domains: PMP22_Claudin (PF00822)

## Associated metabolites
Calcium

## Gene Ontology
Component: cell part; membrane
Process: establishment of localization; transport; ion transport; cation transport; di-, tri-valent inorganic cation transport; divalent metal ion transport; calcium ion transport

## References
PMID 15489334, PMID 17053785, PMID 11738816, PMID 11927536, PMID 11170751

Protein: Voltage-dependent calcium channel gamma-7 subunit (gene CACNG7, UniProt P62955, HMDBP07567, locus 19q13.4); also called Neuronal voltage-gated calcium channel gamma-7 subunit